Leukotriene D4
Cavia, Comparative Toxicogenomics Database, MeSH D017998

Effects on cell and tissue processes:
- [CI 949 results in decreased histamine secretion mediated by immunoglobulin] which results in decreased secretion of Leukotriene D4, in Lung (PMID 1966908)
